Reaction pattern (SMIRKS) and its reactant and product patterns
[#9,#17]-[c:1]1[n:4][c:5](-[$([N]-[C]-[C]),$([N]-[C](-[C])-[C]),$([N]-[C]-[C](-O)=O),$([N]C([C])([C])C#N),$([N](-[C]-[C])-[C]-[C]),$([N]C([C])([C])[C]),$([N]):6])[n:7][c:8](-[$([N]-[C]-[C]),$([N]-[C](-[C])-[C]),$([N]-[C]-[C]-[C]-O-[C]),$([N]-[C]-[C](=O)-O-[C]-[C]),$([N]-[C](-[C]-[C])-[C]-[C]),$([N]-[C](-[C])-[C]-[C]),$(O):9])[n:10]1
[#8]-[c:1]1[n:4][c:5](-[$([N]-[C]-[C]),$([N]-[C](-[C])-[C]),$([N]-[C]-[C](-O)=O),$([N]C([C])([C])C#N),$([N](-[C]-[C])-[C]-[C]),$([N]C([C])([C])[C]),$([N]):6])[n:7][c:8](-[$([N]-[C]-[C]),$([N]-[C](-[C])-[C]),$([N]-[C]-[C]-[C]-O-[C]),$([N]-[C]-[C](=O)-O-[C]-[C]),$([N]-[C](-[C]-[C])-[C]-[C]),$([N]-[C](-[C])-[C]-[C]),$(O):9])[n:10]1

Rule 1-halo or 1-pseudohalo-s-Triazine > 1-hydroxy-s-Triazine: [#9,#17]-[c:1]1[n:4][c:5](-[$([N]-[C]-[C]),$([N]-[C](-[C])-[C]),$([N]-[C]-[C](-O)=O),$([N]C([C])([C])C#N),$([N](-[C]-[C])-[C]-[C]),$([N]C([C])([C])[C]),$([N]):6])[n:7][c:8](-[$([N]-[C]-[C]),$([N]-[C](-[C])-[C]),$([N]-[C]-[C]-[C]-O-[C]),$([N]-[C]-[C](=O)-O-[C]-[C]),$([N]-[C](-[C]-[C])-[C]-[C]),$([N]-[C](-[C])-[C]-[C]),$(O):9])[n:10]1>>[#8]-[c:1]1[n:4][c:5](-[$([N]-[C]-[C]),$([N]-[C](-[C])-[C]),$([N]-[C]-[C](-O)=O),$([N]C([C])([C])C#N),$([N](-[C]-[C])-[C]-[C]),$([N]C([C])([C])[C]),$([N]):6])[n:7][c:8](-[$([N]-[C]-[C]),$([N]-[C](-[C])-[C]),$([N]-[C]-[C]-[C]-O-[C]),$([N]-[C]-[C](=O)-O-[C]-[C]),$([N]-[C](-[C]-[C])-[C]-[C]),$([N]-[C](-[C])-[C]-[C]),$(O):9])[n:10]1